Organism: Medicago sativa (Alfalfa)

Sub-pathway: trans-4-coumarate from trans-cinnamate
Step 1 of 1: Trans-cinnamate 4-monooxygenase, gene CYP73A3, UniProt P37114, EC 1.14.14.91
  (E)-cinnamate + reduced [NADPH--hemoprotein reductase] + O2 = (E)-4-coumarate + oxidized [NADPH--hemoprotein reductase] + H2O + H(+) [RHEA:10608]
  Cofactors: heme
  Location: Membrane; Single-pass membrane protein
  Evidence for the pathway: curator inference

Pathway: trans-4-coumarate biosynthesis (phenylpropanoid metabolism) in Medicago sativa (Alfalfa).
